# chanoclavine-I aldehyde:NAD+ oxidoreductase
KEGG reaction R12090

Equation
Dihydrochanoclavine-I aldehyde + NADP+ <=> Chanoclavine-I aldehyde + NADPH + H+

Compounds
* NADPH (C00005, C21H30N7O17P3)
* NADP+ (C00006, C21H29N7O17P3)
* H+ (C00080, H)
* Chanoclavine-I aldehyde (C20379, C16H18N2O)
* Dihydrochanoclavine-I aldehyde (C21897, C16H20N2O)

Substrate-product pairs
* Chanoclavine-I aldehyde / Dihydrochanoclavine-I aldehyde (RC03527)

Pathways
* Indole alkaloid biosynthesis (map00901)
* Metabolic pathways (map01100)
* Biosynthesis of secondary metabolites (map01110)

Modules
* Fumigaclavine biosynthesis, chanoclavine-I aldehyde => fumigaclavine C (M00964)

Enzymes
* chanoclavine-I aldehyde reductase (EC 1.3.1.100)

Orthologs
* chanoclavine-I aldehyde reductase (FGAOX3, K19182)

References
* Wallwey C et al. Ergot alkaloid biosynthesis in Aspergillus fumigatus: Conversion of chanoclavine-I aldehyde to festuclavine by the festuclavine synthase FgaFS in the presence of the old yellow enzyme FgaOx3. Org Biomol Chem 8:3500-8 (2010) PMID:20526482
